# hsa-miR-711

Organism: Homo sapiens
Source: miRTarBase
Content: experimentally tested microRNA to target interactions; genes are those of the organism named

Repressed targets with strong evidence (3):
- CDK4 (cyclin dependent kinase 4): Flow, Microarray, qRT-PCR, Western blot; PMID 26735582
- SP1 (Sp1 transcription factor): Luciferase reporter assay, Western blot (site GAUGCAAGGUAGCAUGGGUCCA); PMID 23633075
- TLR4 (toll like receptor 4): Luciferase reporter assay, Western blotting, qRT-PCR (site CAUUUCUUGCCCAGCUGGGUCCA); PMID 36114541

Weak evidence from HITS-CLIP, PMID 19536157 (8):
QSOX1, TRIP13, DHCR24, ADI1, FGFR1OP2, CYB561A3, STARD8, NCAN

Weak evidence from HITS-CLIP, PMID 23313552 (2):
MRPL10, MTMR12

Weak evidence from HITS-CLIP, PMID 23824327 (7):
AGBL5, SP140L, OAZ2, SSTR3, USF2, TNPO3, TRAK1

Weak evidence from HITS-CLIP, PMID 27418678 (2):
- IFFO2 (intermediate filament family orphan 2)
- TTYH1 (tweety family member 1)

Weak evidence from PAR-CLIP, PMID 21572407 (1):
- SPRYD4 (SPRY domain containing 4)

Weak evidence from PAR-CLIP, PMID 22012620 (4):
RAB44, FRK, ZNF385A, GPR26

Weak evidence from PAR-CLIP, PMID 23446348 (2):
CREBRF, SNTN

Weak evidence from PAR-CLIP, PMID 23592263 (16):
ECSIT, ALDH9A1, VSIG2, SKI, ZNRF3, ILK, TXNIP, DNM2, CLCN5, PCSK4, GDE1, AIP, WDR81, FADS1, TNFSF9, CYP2W1

Weak evidence from PAR-CLIP, PMID 26701625 (4):
SYT1 HMX1 TFAP2A CTTN
